Receptor: IL1B+IL1R1+IL1RAP
Organism: Homo sapiens

Ligands in cell-cell communication lists:
1. IL1A (Interleukin-1 alpha): listed by CellPhoneDB (via LIANA), OmniPath ligrecextra
2. IL1B (Interleukin-1 beta): listed by CellPhoneDB (via LIANA), OmniPath ligrecextra
3. IL1RN (Interleukin-1 receptor antagonist protein): listed by CellPhoneDB (via LIANA), OmniPath ligrecextra